Relations of Homo sapiens MLIP in Comparative Toxicogenomics Database, through Pathway Commons
This database curates links between chemicals and genes. Its gene-to-gene pairs are inferred by rule, often only because both genes are linked to the same chemical, so the cited papers may not show a direct effect.

MLIP has its expression controlled by BMP4 [PMID 34480604]; EGF [PMID 34480604]; FGF1 [PMID 34480604]; FGF2 [PMID 34480604]; FGF9 [PMID 34480604]; HGF [PMID 34480604]; INHBA [PMID 34480604]; WNT3A [PMID 34480604].
MLIP is affected by 4,4'-sulfonyldiphenol [PMID 31601247]; Arsenic Trioxide [PMID 26705709]; CHIR 99021 [PMID 34480604]; FR900359 [PMID 37730182]; L-ascorbic acid [PMID 34480604]; L-ascorbic acid 2-phosphate [PMID 34480604]; O-methyleugenol [PMID 32234424]; S-(1,2-dichlorovinyl)-L-cysteine [PMID 35811015]; XAV939 [PMID 34480604]; aflatoxin B1 [PMID 27153756, 32234424]; arotinoid acid [PMID 34480604]; bisphenol A [PMID 37567409]; cortisol [PMID 34480604]; cyclosporin A [PMID 20106945]; doxorubicin [PMID 29803840]; fulvestrant [PMID 31601247]; lipopolysaccharide [PMID 35811015]; methotrexate [PMID 24449571]; paracetamol [PMID 26690555, 29067470]; sunitinib [PMID 31533062]; triclosan [PMID 30510588]; valproic acid [PMID 29154799].